Pathway figure: Interaction of oestrogen signalling and beta‐adrenergic signalling pathways
Paper: Molecular pathways of oestrogen receptors and β‐adrenergic receptors in cardiac cells: Recognition of their similarities, interactions and therapeutic value. J.O. Machuki, et al. Acta Physiol (Oxf). 2018 Feb;222(2):e12978. PMC5813217, F2
Text mining of the figure suggests these Mus musculus genes: gs, Gs, ac, Akap5, Cm

Caption: Interaction of oestrogen signalling and beta‐adrenergic signalling pathways. The symbol represents cytosolic Ca2+ rise. The symbol represents inhibition signal. The symbol represents activation signal. Signalling pathways of βARs (β1AR, β2AR and β3AR) and ERs (ERα, ERβ and GPR30) are integrated through the Gs and Gi pathways. Effector proteins PKA and EPAC affect the Gs‐cAMP signals. The resultant effects play crucial roles in cardiac contraction by increasing cytosolic Ca2+ levels. Alternatively, the receptors may activate the Gi, which mediates anti‐apoptosis signals through the PI3K/Akt pathway. Elevated cytosolic Ca2+ levels activate CaM and CaMKII, which induces apoptosis. GPR30 may inhibit the AC enzyme through the MAGUK/AKAP5 complex. GPR30: G‐protein‐coupled receptor 30; E2: 17β‐oestradiol; EPAC: exchange protein directly activated by cAMP; AKAP5: A‐kinase anchoring protein 5; MAGUK: membrane‐associated guanylate kinase; CaM: calmodulin; CaMKII: Ca2+/calmodulin kinase II
